Opioid receptor pathways (part 3 of 3)
Organism: Homo sapiens. WikiPathways WP5093.
Classified as: signaling pathway pertinent to the brain and nervous system

- GRIN2A {Y1325}: [Pubmed:25445489] have shown that morphine stimulates MOR and induces phosphorylation of GRIN2A at Y1325 in male albino CD1 mice.
- CAMK2A {T286}: [Pubmed:25445489] have shown that morphine stimulates MOR and induces phosphorylation of CAMK2A at T286 in male albino CD1 mice.
- OPRM1: [Pubmed: 26363797] have shown that DAMGO stimulates MOR and induces molecular association of OPRM1 and NISCH in CHO cells
- NISCH: [Pubmed: 26363797] have shown that DAMGO stimulates MOR and induces molecular association of OPRM1 and NISCH in CHO cells
- SRC {Y416}: [Pubmed: 27634008] have shown that U50488 and Dynorphin stimulates OPRK1 and induces phosphorylation of SRC at Y416 in mouse primary hippocampal neurons
- GRIN2B {Y1472}: [Pubmed: 27634008] have shown that U50488 and Dynorphin stimulates KOR and induces phosphorylation of GRIN2B at Y1472 in mouse primary hippocampus
- RAC1: [Pubmed: 27634008] have shown that U50488 stimulate KOR and induces the downregulation of RAC1 in mouse hippocampus
- BDNF: [Pubmed: 27634008] have shown that U50488 stimulates KOR and induces the downregulation of BDNF in mouse Hippocampus, prefrontal cortex and primart cortical neurons
- OPRK1: [Pubmed:23775075] have shown that U-69,593 stimulates KOR and induces molecular association of OPRK1 and ARRB2 in CHO-KOR cells and mice striatal neurons.
- ARRB2: [Pubmed:23775075] have shown that U-69,593 stimulates KOR and induces molecular association of OPRK1 and ARRB2 in CHO-KOR cells and mice striatal neurons.
- AKT1 {S473}: [Pubmed:23775075] have shown that U-69,593 stimulates KOR and induces the phosphorylation of AKT1 at S473 in a G alpha i/0 mediated manner in CHO-KOR cells and mice striatal neurons
- MAPK1 {Y187, T185}: [Pubmed:23775075] have shown that U-69,593 stimulates KOR and induces phosphorylation of MAPK1 in a G alpha-io dependent manner in CHO-KOR cells and mice striatal neurons.
- MAPK1 {Y187, T185}: [Pubmed:25107591] have shown that SalA, U69,593 and U50,488 stimulates OPRK1 and induces phosphorylation of MAPK1 at Thr185/Tyr187 in EM4 cells.
- MAPK1 {Y187, T185}: [Pubmed:26297384] have shown that U50,488 stimulates KOR and induces phosphorylation of MAPK1 at Thr185/Tyr187 in rat peripheral sensory neurons
- MAPK3 {Y204, T202}: [Pubmed:23775075] have shown that U-69,593 stimulates KOR and induces phosphorylation of MAPK3 in a G alpha-io dependent in CHO-KOR cells and mice striatal neurons.
- MAPK3 {Y204, T202}: [Pubmed: 25107591] have shown that SalA, U69,593 and U50,488 stimulates OPRK1 and induces phosphorylation of MAPK3 at Thr202/Tyr204 in EM4 cells.
- MAPK3 {Y204, T202}: [Pubmed:26297384] have shown that U50488 stimulates KOR and induces phosphorylation of MAPK3 at Thr202/Tyr204 in rat peripheral sensory neurons
- ITGAM: [Pubmed:23844255] have shown that TAN-67 stimulates DOR and induces downregulation of ITGAM in rat cortex.
- STAT5B {Y699}: [Pubmed:23906478] have shown that DSLET stimulates DOR and induces phosphorylation of STAT5B at Y699 in a G alpha i/0 dependent manner in Neuro 2A cells
- NCAM1: [Pubmed:23906478] have shown that DSLET stimulates DOR and induces upregulation of NCAM1 in a STAT5B mediated manner in Neuro 2A cells.
- SYP: [Pubmed:23906478] have shown that DSLET stimulates DOR and induces upregulation of SYP in a STAT5B mediated manner in Neuro 2A cells.
- TUBB3: [Pubmed:23906478] have shown that DSLET stimulates DOR and induces upregulation of NCAM1 in a STAT5B mediated manner in Neuro 2A cells.
- OPRM1: [Pubmed:23911290] have shown that morphine stimulates MOR and induces association of OPRM1 and TRPM8 in HEK293 cells.
- TRPM8: [Pubmed:23911290] have shown that morphine stimulates MOR and induces association of OPRM1 and TRPM8 in HEK293 cells.
- STAT3 {Y705}: [Pubmed:23996400] have shown that BRL52537 stimulates KOR and induces phosphorylation of STAT3 at Y705 in ischemia reperfused rat hippocampal CA1 region.
- NTRK2: [Pubmed:24055683] have shown that morphine stimulates MOR and induces downregulation of NTRK2 in rat dorsal raphe nucleus.
- CRHR1 (LINC02210-CRHR1): [Pubmed:24055683] have shown that morphine stimulates MOR and induces downregulation of CRHR1 in rat dorsal raphe nucleus.
- HTR1A: [Pubmed:24055683] have shown that morphine stimulates MOR and induces downregulation of HTR1A in rat dorsal raphe nucleus.
- CREB1 {S133}: [Pubmed:28097228] have shown that U-50,488H stimulates KOR and induces phosphorylation of CREB1 at S133 in porcine articular chondrocytes.
- PRG4: [Pubmed:28097228] have shown that dynorphinA/U-50,488H stimulates KOR and induces upregulation of PRG4 in a cAMP/PKA alpha/CREB dependent manner in human chondrocytes.
- XYLT1 RNA: [Pubmed:28097228] have shown that dynorphinA/U-50,488H stimulates KOR and induces upregulation of XYLT1 in human chondrocytes.
- B4GALT7 RNA: [Pubmed:28097228] have shown that dynorphinA/U-50,488H stimulates KOR and induces upregulation of B4GALT7 in human chondrocytes.
- B3GALT6 RNA: [Pubmed:28097228] have shown that dynorphinA/U-50,488H stimulates KOR and induces upregulation of B3GALT6 in human chondrocytes.
- B3GALNT1 RNA: [Pubmed:28097228] have shown that dynorphinA/U-50,488H stimulates KOR and induces upregulation of B3GALNT1 in human chondrocytes.
- GALNT1 RNA: [Pubmed:28097228] have shown that dynorphinA/U-50,488H stimulates KOR and induces upregulation of GALNT1 in human chondrocytes.
- CASP1: [Pubmed:26162710] have shown that morphine stimulates MOR and induces cleavage induced activation of CASP1 in a PI3K/AKT mediated manner in rat spinal cord tissue.
- IL1B: [Pubmed:26162710] have shown that morphine stimulates MOR and induces upregulation of IL1B in a PI3K/AKT/CASP1 dependent manner in rat primary spinal neurons.
- OPRM1 {T378, S377, T372, S358}: [Pubmed:22375000] have shown that DAMGO stimulates OPRM1 and induces translocation of OPRM1 from plasma membrane to cytosol in human neuroblastoma SH-SY5Y cells.
- OPRM1 {T378, S377, T372, S358}: [Pubmed:31575621] have shown that DAMGO stimulates OPRM1 and induces phosphorylation of OPRM1 at Ser 363 in a G beta-gamma/PLC/PKC mediated manner in HEK293 cells
- ARRB2: [Pubmed:22375000] have hown that DAMGO stimulates MOR and induces translocation of ARRB2 from cytosol to plasma membrane in SH-SY5Y cells.
- ARRB2: [Pubmed: 22079772] have shown that co-administration of morphine and fentanyl stimulates OPRM1 and induces activation of ARRB2 in rat brain locus coeruleus and periaqueductal gray section
- ARRB1: [Pubmed:22375000] have shown that DAMGO stimulates MOR and induces association of OPRM1 and ARRB1 in human neuroblastoma SH-SY5Y cells
- OPRM1: [Pubmed:22375000] have shown that DAMGO stimulates MOR and induces association of OPRM1 and ARRB1 in human neuroblastoma SH-SY5Y cells
- MAPK14 {T180, Y182}: Pubmed:25052197] have shown that UFP-512 stimulates DOR and induces phosphorylation of MAPK14 on Thr/Tyr at 180/182 in a MEK/ERK dependent manner in mouse astrocyte culture.
- SLC1A3: [Pubmed:25052197] have shown that UFP-512 stimulates DOR and induces upregulation of SLC1A3 protein in mouse astrocyte cultures
- SLC1A2: [Pubmed:25052197] have shown that UFP-512 stimulates DOR and induces upregulation of SLC1A2 protein in mouse astrocyte cultures
- ECE2: [Pubmed:24990314] have shown that DAMGO/dynorphin B stimulates MOR and induces upregulation of ECE2 in CHO cells.
- OPRM1: [Pubmed:24990314] have shown that DAMGO/fentanyl/dynorphin B stimulates MOR and induces translocation (recycling) of OPRM1 from endosome to plasma membrane in CHO and F11 cells.
- OPRM1: [Pubmed:31575621] have shown that DAMGO stimulates OPRM1 and induces translocation of OPRM1 from endosome to plasma membranel in HEK293 cells
- KDR: [Pubmed:21460241] have shown that U-50,488H/TRK820 stimulates KOR and induces Gi/cAMP/PKA mediated downregulation of KDR in mouse endothelial cels.
- NRP1: [Pubmed:21460241] have shown that U-50,488H/TRK820 stimulates KOR and induces Gi/cAMP/PKA mediated downregulation of NRP1 in mouse endothelial cels.
- NOS1 {S1417}: [Pubmed:21348811] have shown that morphine stimulates MOR and induces phosphorylation of NOS1 at Ser 1417 activated by AKt1 cascade in mouse PAG synaptosomes.
- RGS17: [Pubmed:21348811] have shown that morphine stimulates MOR induces association of activated NOS1 and RGS17 in mouse PAG synaptosomes.
- NOS1: [Pubmed:21348811] have shown that morphine stimulates MOR induces association of OPRM1 and NOS1 in mouse PAG synaptosomes.
- OPRM1: [Pubmed:21348811] have shown that morphine stimulates MOR induces association of activated NOS1 and RGS17 in mouse PAG synaptosomes.
- THBS1 RNA: [Pubmed:20889977] have shown that buprenorphine/morphine stimulates MOR induces downregulation of THBS1 mRNA in rat astrocytic cultures from accumbens.
- HOMER1 RNA: [Pubmed:20889977] have shown that buprenorphine stimulates MOR induces upregulation of HOMER1 mRNA in rat astrocytic cultures from accumbens.
- DLG4 RNA: [Pubmed:20889977] have shown that buprenorphine stimulates MOR induces upregulation of DLG4 mRNA in rat astrocytic cultures from accumbens.
- SYT1 RNA: [Pubmed:20889977] have shown that buprenorphine stimulates MOR induces upregulation of SYT1 mRNA in rat astrocytic cultures from accumbens.
- AIF1: [Pubmed:19176808] have shown that morphine stimulates MOR and induces upregulation of AIF1 in rat microglia.
- P2RX4: [Pubmed:19176808] have shown that morphine stimulates MOR and induces upregulation of P2RX4 in rat microglia.
- MAPK1 {Y187, T185}: [Pubmed: 26763532] have shown that leucine-enkephalin stimulates DOR and induces phosphorylation of MAPK1 in HaCaT cells.
- MAPK3 {T202, Y204}: [Pubmed: 26763532] have shown that leucine-enkephalin stimulates DOR and induces phosphorylation of MAPK3 in HaCaT cells.
- RPS6KA1: [Pubmed: 26763532] have shown that leucine-enkephalin stimulates DOR and induces phosphorylation of RPS6KA1 in HaCaT cells.
- ELK1 {S383}: [Pubmed: 26763532] have shown that leucine-enkephalin stimulates DOR and induces phosphorylation of ELK1 in HaCaT cells.
- MMP2: [Pubmed:26763532] have shown that leucin enkephalin stimulates DOR and induces upregulation of MMP2 in HaCaT cells.
- MMP9: [Pubmed:26763532] have shown that leucin enkephalin stimulates DOR and induces upregulation of MMP9 in HaCaT cells.
- PTGDS RNA: [Pubmed:18591478] have shown that morphine stimulates MOR and induces upregulation of PTGDS in mouse lateral hypothalamus.
- SGK1 RNA: [Pubmed:18591478] have shown that morphine stimulates MOR and induces upregulation of SGK1 in mice lateral hypothalamus.
- APOD RNA: [Pubmed:18591478] have shown that morphine stimulates MOR and induces upregulation of APOD in mouse lateral hypothalamus.
- APQ4 (AQP4) RNA: [Pubmed:18591478] have shown that morphine stimulates MOR and induces downregulation of AQP4 in mouse lateral hypothalamus.
- RSG4 (RGS4) RNA: [Pubmed:18591478] have shown that morphine stimulates MOR and induces downregulation of RGS4 in mouse lateral hypothalamus.
- APLN RNA: [Pubmed:18591478] have shown that morphine stimulates MOR and induces downregulation of APLN in mouse lateral hypothalamus.
- OPRM1: [Pubmed:20214800] have shown that morphine stimulates MOR and induces association of OPRM1 and WLS in HEK293 cells.
- WLS: [Pubmed:20214800] have shown that morphine stimulates MOR and induces association of OPRM1 and WLS in HEK293 cells.
- OPRL1: [Pubmed:16311589] have shown that nociceptin stimulates ORL1 and induces translocation of OPRL1-CACNA1B complex from cell membrane to cytosol in CHO cells and rat DRG neurons.
- CACNA1B: [Pubmed:16311589] have shown that nociceptin stimulates ORL1 and induces translocation of OPRL1-CACNA1B complex from cell membrane to cytosol in CHO cells and rat DRG neurons.
- E2F1: [Pubmed:19765550] have shown that morphine stimulates MOR and induces upregulation of E2F1 in CEMx174 cells.
- E2F1: [Pubmed:19765550] have shown that morphine stimulates MOR and induces association of E2F1 and YY1 in CEMx174 cells.
- YY1: [Pubmed:19765550] have shown that morphine stimulates MOR and induces association of E2F1 and YY1 in CEMx174 cells.
- E2F1: [Pubmed:19765550] have shown that morphine stimulates MOR and induces association of E2F1 and SP1 in CEMx174 cells.
- SP1: [Pubmed:19765550] have shown that morphine stimulates MOR and induces association of E2F1 and SP1 in CEMx174 cells.
- OPRM1 {DNA}: [Pubmed:23911290] have shown that morphine stimulates MOR and induces association of OPRM1 and TRPM8 in HEK293 cells.
- E2F1: [Pubmed:19765550] have shown that morphine stimulates MOR and induces the DNA binding of E2F1 to MOR promoter in CEMx174 cells.
- RGS9 {S475}: [Pubmed:15632124] have shown that morphine stimulates MOR and induces phosphorylation of RGS9 at S475 in mouse PAG synaptosomes
- RGS9: [Pubmed:15632124] have shown that morphine stimulates MOR and induces phosphorylation of RGS9 at S475 in mouse PAG synaptosomes
- GNAI2: [Pubmed:15632124] have shown that morphine stimulates MOR and induces association of RGS9 and GNAI2 in mouse PAG synaptosomes
- GNAZ: [Pubmed:15632124] have shown that morphine stimulates MOR and induces association of RGS9 and GNAZ in mouse PAG synaptosomes
- YWHAQ: [Pubmed:15632124] have shown that morphine stimulates MOR and induces association of RGS9 and YWHAQ in mouse PAG synaptosomes
- SRC {Y416}: [Pubmed:24578342] have shown that DPDPE stimulates DOR and induces phosphorylation of SRC at Y416 in rabbit cultured smooth muscle cells
- GNAI2: [Pubmed:24578342] have shown that DPDPE stimulates DOR and induces association of GNAI2 and RGS12 in a Gbeta/gamma-PI2K-cSRC mediated manner in rabbit cultured smooth muscle cells.
- RGS12: [Pubmed:24578342] have shown that DPDPE stimulates DOR and induces association of GNAI2 and RGS12 in a Gbeta/gamma-PI2K-cSRC mediated manner in rabbit cultured smooth muscle cells.
- GNAI2: [Pubmed:15987828] have shown that DAMGO stimulates MOR and induces downregulation of GNAI2 in CHO cells.
- NEU2: [Pubmed:15987828] have shown that morphine stimulates MOR and induces downregulation of NEU2 in CHO cells.
- GNA12: [Pubmed:15987828] have shown that DAMGO stimulates MOR and induces upregulation of GNA12 in CHO cells.
- RPLP2: [Pubmed:15987828] have shown that morphine stimulates MOR and induces downregulation of RPLP2 in CHO cells.
- JUP: [Pubmed:15987828] have shown that morphine stimulates MOR and induces up regulation of JUP in CHO cells.
- PGM1: [Pubmed:15987828] have shown that morphine stimulates MOR and induces up regulation of PGM1 in CHO cells.
- UBQLN1: [Pubmed:15987828] have shown that morphine stimulates MOR and induces up regulation of UBQLN1 in CHO cells.
- TUBB: [Pubmed:15987828] have shown that morphine stimulates MOR and induces upregulation of TUBB in CHO cells.
- HSPA8: [Pubmed:15987828] have shown that morphine stimulates MOR and induces up regulation of HSPA8 in CHO cells.
- ALDH9A1: [Pubmed:15987828] have shown that morphine stimulates MOR and induces up regulation of ALDH9A1 in CHO cells.
- CAMK2A {T286}: [Pubmed:16697745] have shown that DPDPE stimulates DOR and induces CAMK2A phosphorylation at Thr286 in rat BDL cholangiocytes
- PCNA (ATP5F1C): [Pubmed:16697745] have shown that DPDPE stimulates DOR and induces downregulation of PCNA in BDL rat cholangiocytes.
- PRKCA {S657}: [Pubmed:16697745] have shown that DPDPE stimulates DOR and induces PRKCA phosphorylation at Ser 657 in rat BDL cholangiocytes
- PCNA (ATP5F1C): [Pubmed:16697745] have shown that DAMGO stimulates MOR and induces upregulation of PCNA in BDL rat cholangiocytes.
- ARC: [Pubmed:16211563] have shown that morphine stimulates MOR and induces upregulation of ARC in a PKC/MEK dependent manner in mouse striatum and Neuro2A cells.
- GCK: [Pubmed:16140165] have shown that tramadol stimulates OPRM1 and induces upregulation of GCK in rat cortex and hypothalamus.
- IRS2: [Pubmed:16140165] have shown that tramadol stimulates OPRM1 and induces upregulation of IRS2 in rat primary neuronal cells.
- MIR190A: [Pubmed:19854889] have shown that fentanyl stimulates MOR and induces downregulation of MIR190A in rat hippocampal neurons.
- NEUROD1 (NFKB1): [Pubmed:20554861] have shown that fentanyl stimulates MOR and induces upregulation of NEUROD1 in rat hippocampal neurons.
- ADM: [Pubmed:20844145] have shown that morphine stimulates MOR and induces upregulation of ADM in a PKC mediated manner in rat DRG neurons.
- CALCA: [Pubmed:20844145] have shown that morphine stimulates MOR and induces upregulation of CALCA in a PKC mediated manner in rat DRG neurons.
- GJA1: [Pubmed:23011166] have shown that U50,488H stimulates KOR and induces upregulation of GJA1 mRNA in rat ventricles.
- PTGS2 RNA: [Pubmed:21801866] have shown that DALDA stimulates MOR and induces upregulation of PTGS2 in CMT-93 cells
- CCND1 (ADRB3) RNA: [Pubmed:21801866] have shown that DALDA stimulates MOR and induced upregulation of CCND1 in CMT-93 cells
- MYC RNA: [Pubmed:21801866] have shown that DALSA stimulates MOR and induces upregulation of MYC in CMT-93 cells
- REG3A RNA: [Pubmed:21801866] have shown that DALDA stimulates MOR and induces upregulation of REG3A in CMT-93 cells
- PRKCG {S729}: [Pubmed: 25806604] have shown that morphine stimulates MOR and induces phosphorylation of PRKCG at S729 in mouse spinal glial cells.
- MAPK8 {T183}: [Pubmed: 25806604] have shown that morphine stimulates MOR and induces phosphorylation of MAPK8 at T183 in mouse spinal glial cells.
- MAPK9 {T185}: [Pubmed: 25806604] have shown that moprhine stimulates MOR and induces phosphorylation of MAPK9 at Y185 in mosue spinal glial cells
- JUN {S73}: [Pubmed: 25806604] have shown that morphine stimulates MOR and induces phosphorylation of JUN at S73 in mouse spinal glial cells.
- GFAP: [Pubmed: 25806604] have shown that morphine stimulates MOR and induces the upregulation of GFAP in mouse spinal cord.
- ARR3: [Pubmed:22553358] have shown that morphine stimulates MOR and induces OPRM1 and ARR3 association in HEK293 cells
- OPRM1: [Pubmed:22553358] have shown that morphine stimulates MOR and induces OPRM1 and ARR3 association in HEK293 cells
- CAP1 RNA: [Pubmed: 18588537] have shown that chronic morphine treatment stimulates MOR and induces upregulation of CAP1 in mouse central extended amygdala
- CBLN1 RNA: [Pubmed: 18588537] have shown that chronic morphine treatment stimulates MOR and induces downregulation of CBLN1 in mouse central extended amygdala
- PIK3R1: [Pubmed: 18588537] have shown that chronic morphine treatment stimulates MOR and induces upregulation of PIK3R1 in mouse central extended amygdala
- RAMP3 RNA: [Pubmed: 18588537] have shown that chronic morphine treatment stimulates MOR and induces downregulation of RAMP3 in mouse central extended amygdala
- HPCA RNA: [Pubmed: 18588537] have shown that chronic morphine treatment stimulates MOR and induces upregulation of HPCA in mouse central extended amygdala
- NRN1 RNA: [Pubmed: 18588537] have shown that chronic morphine treatment stimulates MOR and induces downregulation of NRN1 in mouse central extended amygdala
- CACNB2 RNA: [Pubmed: 18588537] have shown that chronic morphine treatment stimulates MOR and induces upregulation of CACNB2 in mouse central extended amygdala
- PLEKHG1 RNA: [Pubmed: 18588537] have shown that chronic morphine treatment stimulates MOR and induces downregulation of PLEKHG1 in mouse central extended amygdala
- CELF2 RNA: [Pubmed: 18588537] have shown that chronic morphine treatment stimulates MOR and induces upregulation of CELF2 in mouse central extended amygdala
- CCK RNA: [Pubmed: 18588537] have shown that chronic morphine treatment stimulates MOR and induces downregulation of CCK in mouse central extended amygdala
- GNAI3: [Pubmed:24976397] have shown that DAMGO, deltorphinII and DPDPE stimulates MOR, MOR-DOR heteromer and DOR respectively and induces activation of GNAI3 in rat striatum and hippocampi
- SLC6A4: [Pubmed:25107591] have shown that SalA stimulates KOR and induces activation of SLC6A4 in EM4 cells
- MAPK8 {Y185}: [Pubmed:31347026] have shown that morphine stimulates MOR and induces phosphorylation of MAPK8 at Tyr 185 in mouse spinal cord.
- MAPK9 {Y185}: [Pubmed:15056283] have shown that DAMGO stimulates MOR and U-50,488H stimulates KOR and induces phosphorylation of MAPK9 at Tyr185 in SHSY5Y cells and THP1 cells, respectively.
- NOTCH1: [Pubmed:31347026] have shown that morphine stimulates MOR and induces upregulation of NOTCH1 in mouse spinal cord
- PRKCE: [Pubmed:31347026] have shown that morphine stimulates MOR and induces upregulation of PRKCE in mouse spinal cord.
- PRKCG: [Pubmed:31347026] have shown that morphine stimulates MOR and induces upregulation of PRKCG in mouse spinal cord.
- HDAC1: [Pubmed:31347026] have shown that morphine stimulates MOR and induces downregulation of HDAC1 in mouse spinal cord.
- DNMT3A: [Pubmed:31347026] have shown that morphine stimulates MOR and induces upregulation of DNMT3A in mouse spinal cord.
- OPRM1: [Pubmed:31347026] have shown that morphine stimulates MOR and induces molecular association of OPRM1 and HDAC1 in mouse spinal cord.
- PRKCE {S729}: [Pubmed:31347026] have shown that morphine stimulates MOR and induces phosphorylation of PRKCE at Ser 729 in mouse spinal cord.
- PRKCG {T512}: [Pubmed:31347026] have shown that morphine stimulates MOR and induces phosphorylation of PRKCG at Thr 512 in mouse spinal cord.
- OPRM1: [Pubmed:31347026] have shown that morphine stimulates MOR and induces translocation of OPRM1 from plasma membrane to cytosol in mouse spinal cord.
- NFE2L2: [Pubmed:30595095] have shown that dynorphin A stimulates OPRK1 and induces translocation of NFE2L2 from cytosol to nucleus in rat hippocampal neurons.
- HMOX1: [Pubmed:30595095] have shown that dynorphin A stimulates KOR and induces upregulation of HMOX1 in rat hippocampal neurons.
- MAP1LC3B: [Pubmed:32955950] have shown that BW373U86 stimulates DOR and induces upregulation of MAP1LC3B in hypoxic rat cardiomyocytes.
- SQSTM1: [Pubmed:32955950] have shown that BW373U86 stimulates DOR and induces downregulation of SQSTM1 in hypoxic rat cardiomyocytes.
- MAPK14 {T180, Y182}: [Pubmed:10501195] have shown that DPDPE or N/OFQ stimulate DOR and ORL1 respectively and induce phosphorylation of MAPK14 at Thr 180 /Tyr 182 in a PKA dependent manner in NG108-15 cells.
- ATF2: [Pubmed:10501195] have shown that DPDPE and N/OFQ stimulate DOR and ORL1 respectively and induce phosphorylation of ATF2 downstream of MAPK14 in NG108-15 cells.
- MBP: [Pubmed:10501195] have shown that DPDPE and N/OFQ stimulate DOR and ORL1 respectively and induce upregulation of MBP downstream of MAPK14 in NG108-15 cells.
- HDAC1: [Pubmed:31347026] have shown that morphine stimulates MOR and induces molecular association of OPRM1 and HDAC1 in mouse spinal cord.
- MAPK1 {T185, Y187}: [Pubmed:10501195] have shown that DPDPE and N/OFQ stimulate DOR and ORL1 respectively and induce phosphorylation of MAPK1 at Thr185 and Tyr187 in a PKC dependent manner in NG108-15 cells.
- MAPK3 {Y204, T202}: [Pubmed:10501195] have shown that DPDPE and N/OFQ stimulate DOR and ORL1 respectively and induce phosphorylation of MAPK3 at Thr202 and Tyr204 in a PKC dependent manner in NG108-15 cells
- EGFR {Y1173}: [Pubmed:17545478] have shown that DADLE stimulates DOR and induces phosphorylation of EGFR at Tyr 1173 in isolated rabbit heart
- OPRM1 {Y336}: [Pubmed:24061856] have shown that morphine stimulates MOR and induces phosphorylation of OPRM1 at Tyr336 in HEK293 cells.
- KRAS: [Pubmed:24061856] have shown that morphine stimulates OPRM1 and induces activation of KRAS in HEK293 cells
- SRC: Pubmed:24061856] have shown that morphine stimulates OPRM1 and induces phosphorylation of SRC at Tyr416 in HEK293 cells.
- RAF1: [Pubmed:24061856] have shown that morphine stimulates OPRM1 and induces activation of RAF1 in HEK293 cells.
- RAF1: [Pubmed:24061856] have shown that morphine stimulates OPRM1 and induces phosphorylation of RAF1 at Tyr340/341 in HEK293 cells
- IL6 RNA: [Pubmed:21801866] have shown that DALDA stimulates MOR and induces downregulation of IL6 in mouse colonocytes.
- TNF RNA: [Pubmed:21801866] have shown that DALDA stimulates MOR and induces downregulation of TNF in mouse colonocytes.
- IL1B RNA: [Pubmed:21801866] have shown that DALDA stimulates MOR and induces downregulation of IL1B in mouse colonocytes.
- IFNG RNA: [Pubmed:21801866] have shown that DALDA stimulates MOR and induces downregulation of IFNG in mice colonocytes.
- BDNF: [Pubmed:24055683] have shown that morphine stimulates MOR and induces downregulation of BDNF in rat dorsal raphe nucleus.
- NLRP1: [Pubmed:26162710] have shown that morphine stimulates MOR and induces molecular association of cleaved CASP1-PYCARD-NLRP1 in a PI3K/AKT dependent manner leading to the formation of an inflammasome complex in rat primary spinal neurons.
- PYCARD: [Pubmed:26162710] have shown that morphine stimulates MOR and induces molecular association of cleaved CASP1-PYCARD-NLRP1 in a PI3K/AKT dependent manner leading to the formation of an inflammasome complex in rat primary spinal neurons.
- JUN: [Pubmed: 25806604] have shown that morphine stimulates MOR and induces phosphorylation of JUN at S73 in mouse spinal glial cells.
- JUN {S63}: [Pubmed:16249373] have shown that DADLE stimulates DOR and induces phosphorylation of JUN at Ser63 in an AKT dependent manner in mouse splenocytes.
- AKT {S473, T308}: [Pubmed:24654606] have shown that morphine stimulates MOR and induces phosphorylation of AKT1 at Ser473 and Thr308 in µ-SK-N-LO cells and mouse sensory DRG neurons.
Literature for components:
- PIK3CG: PMID 24654606
- OPRM1: PMID 19666113
- PLD2: PMID 19666113
- ELK1 {S383}: PMID 12031654
- AKT {S473, T308}: PMID 24654606
References:
- Madishetti S et al. (2014) PI3Kγ integrates cAMP and Akt signalling of the μ-opioid receptor. Br J Pharmacol. PMID 24654606
- Rankovic M et al. (2009) ADP-ribosylation factor 6 regulates mu-opioid receptor trafficking and signaling via activation of phospholipase D2. Cell Signal. PMID 19666113
- Rozenfeld-Granot G et al. (2002) MAP kinase activation by mu opioid receptor in cord blood CD34(+)CD38(-) cells. Exp Hematol. PMID 12031654
- Schattauer SS et al. (2019) Reactive oxygen species (ROS) generation is stimulated by κ opioid receptor activation through phosphorylated c-Jun N-terminal kinase and inhibited by p38 mitogen-activated protein kinase (MAPK) activation. J Biol Chem. PMID 31575661
- Tanner E (1977) [Life expectancy in sarcoidosis]. Lebensversicher Med. PMID 22002